2'-deoxynucleoside 5'-phosphate N-hydrolase 1 (gene DNPH1, UniProt O43598, HMDBP11711, locus 6p21.1); also called c-Myc-responsive protein Rcl

Organism: Homo sapiens
EC: 3.2.2.-
Specific function: Catalyzes the cleavage of the N-glycosidic bond of deoxyribonucleoside 5'-monophosphates to yield deoxyribose 5-phosphate and a purine or pyrimidine base. Deoxyribonucleoside 5'-monophosphates containing purine bases are preferred to those containing pyrimidine bases (By similarity).
Domains: Nuc_deoxyrib_tr (PF05014)

Reactions
A deoxyribonucleoside 5'-monophosphate + H(2)0 = Deoxyribose 5-monophosphate + a purine or pyrimidine base (experimental data)

Associated metabolites
Deoxyribose 5-monophosphate; 2-Deoxy-D-ribose

Gene Ontology
Biological process: deoxyribonucleoside monophosphate catabolic process; nucleotide metabolic process; cell proliferation; positive regulation of cell growth
Cellular component: cytoplasm; nucleus
Molecular function: nucleoside deoxyribosyltransferase activity; deoxyribonucleoside 5'-monophosphate N-glycosidase activity